Dimethomorph
KEGG compound C18583

Properties:
- Formula: C21H22ClNO4
- Exact mass: 387.1237
- Mol weight: 387.85

Classification:
- Pesticides > Pesticides > Fungicides > Morpholine fungicides

Cross-references:
- CAS: 110488-70-5
- PubChem: 124489257
